2,2',4,4'-tetrabromodiphenyl ether
Larus hyperboreus, Comparative Toxicogenomics Database, MeSH C511295

2,2',4,4'-tetrabromodiphenyl ether analog binds to protein:
- TTR (PMID 19033396)

2,2',4,4'-tetrabromodiphenyl ether binds to protein:
- TTR (PMID 19033396)

Interactions in context:
- [2,2',4,4'-tetrabromodiphenyl ether analog binds to TTR protein] inhibits the reaction [Thyroxine binds to TTR protein] (PMID 19033396)
- [2,2',4,4'-tetrabromodiphenyl ether analog binds to TTR protein] inhibits the reaction [Triiodothyronine binds to TTR protein] (PMID 19033396)
- [2,2',4,4'-tetrabromodiphenyl ether binds to TTR protein] inhibits the reaction [Thyroxine binds to TTR protein] (PMID 19033396)
- [2,2',4,4'-tetrabromodiphenyl ether binds to TTR protein] inhibits the reaction [Triiodothyronine binds to TTR protein] (PMID 19033396)
